Category: Src family
Organism: Homo sapiens
Source: scConnect, family

Members (11):
- BLK, FGR, FRK, FYN, HCK, LCK, LYN, PTK6, SRC, SRMS, YES1